A KEGG ortholog group

## Functional classification
* KEGG Orthology (KO) > Brite Hierarchies > Protein families: genetic information processing > DNA replication proteins
* DNA replication proteins > Eukaryotic type > DNA Replication Initiation Factors > Other initiation factors

Name of this ortholog: DNA replication regulator SLD3
KEGG ortholog K10731
Symbol: SLD3

## Genes in model organisms
* Saccharomyces cerevisiae (budding yeast): SLD3

## References
* Kamimura Y et al. Sld3, which interacts with Cdc45 (Sld4), functions for chromosomal DNA replication in Saccharomyces cerevisiae. EMBO J 20:2097-107 (2001) doi:10.1093/emboj/20.8.2097
